RPH3A
Organism: Homo sapiens
Identifier: Q9Y2J0
Protein name: Rabphilin-3A

Regulation collected from pathway and interaction resources:
- CAMK2A (Calcium/calmodulin-dependent protein kinase type II subunit alpha) activates RPH3A [CA1, Cui2007, Wang; PMID 7891174, 9425005]
- PRKACA (cAMP-dependent protein kinase catalytic subunit alpha) activates RPH3A [CA1, Cui2007, Wang; PMID 7891174, 9425005]
- CASK (Peripheral plasma membrane protein CASK) acts on RPH3A [DOMINO, HPRD, Lit-BM-17, PhosphoPoint, SPIKE; PMID 11377421]
- NRXN1 (Neurexin-1) acts on RPH3A [HPRD, Ramilowski2015; PMID 8901523]
- NRXN1 (Neurexin-1-beta) acts on RPH3A [HPRD, Ramilowski2015; PMID 8901523]
- RIMS1 (Regulating synaptic membrane exocytosis protein 1) activates RPH3A [CA1, Cui2007, Wang; PMID 11431472]
- FOXP3 (Forkhead box protein P3) regulates transcription of RPH3A [HTRIdb; PMID 20554955]
- Binding partners, no direction known: ACTN3 [CA1, Cui2007, Wang; PMID 8943213]

Intercellular roles and location: adhesion, cell adhesion, cell surface, cell surface ligand, intracellular, ligand, plasma membrane, secreted